MNXR145793: nitric oxide,NADPH2:oxygen oxidoreductase

Reaction: 2 nitric oxide (MNXM1107902) + H(+) (MNXM1) + 2 O2 (MNXM735438) + NADPH (MNXM738702) = NADP(+) (MNXM5) + 2 nitric acid (MNXM732399)
Mass and charge balanced.
Compounds:
- nitric oxide (MNXM1107902; chebi:16480), NO, charge 0, SMILES [N]=O
- H(+) (MNXM1; mnx:PROTON), H, charge 1, SMILES [H+]
- O2 (MNXM735438; chebi:15379), O2, charge 0, SMILES O=O
- NADPH (MNXM738702; chebi:57783), C21H26N7O17P3, charge -4, SMILES NC(=O)C1=CN([C@@H]2O[C@H](COP(=O)([O-])OP(=O)([O-])OC[C@H]3O[C@@H](N4C=NC5=C4N=CN=C5N)[C@H](OP(=O)([O-])[O-])[C@@H]3O)[C@@H](O)[C@H]2O)C=CC1
- NADP(+) (MNXM5; chebi:58349), C21H25N7O17P3, charge -3, SMILES NC(=O)C1=CC=C[N+]([C@@H]2O[C@H](COP(=O)([O-])OP(=O)([O-])OC[C@H]3O[C@@H](N4C=NC5=C4N=CN=C5N)[C@H](OP(=O)([O-])[O-])[C@@H]3O)[C@@H](O)[C@H]2O)=C1
- nitric acid (MNXM732399; chebi:48107), HNO3, charge 0, SMILES [H]O[N+](=O)[O-]
EC numbers: 1.14.12.17 (nitric oxide dioxygenase)

The same reaction in each source database:
- KEGG R05725 (nitric oxide,NADPH2:oxygen oxidoreductase): 2 Nitric oxide + 2 Oxygen + NADPH + H+ <=> 2 Nitrate + NADP+
